tryptophan 5-brominase (NADPH)
KEGG ortholog K28724
Symbol: sktB
EC: 1.14.19.82

Reactions catalysed
L-Tryptophan + NADPH + Bromide + Oxygen + H+ <=> 5-Bromo-L-tryptophan + NADP+ + 2 H2O (R13631)

Pathways
Biosynthesis of various other secondary metabolites (map00997)
Metabolic pathways (map01100)
Biosynthesis of secondary metabolites (map01110)

Functional classification
Enzymes > 1. Oxidoreductases > 1.14  Acting on paired donors, with incorporation or reduction of molecular oxygen > 1.14.19  With oxidation of a pair of donors resulting in the reduction of O2 to two molecules of water > 1.14.19.82  tryptophan 5-brominase (NADPH)

Cross-references
COG: COG0644 COG1252

References
Adak S et al. Single-Enzyme Conversion of Tryptophan to Skatole and Cyanide Expands the Mechanistic Competence of Diiron Oxidases. J Am Chem Soc 147:6326-6331 (2025) doi:10.1021/jacs.4c14573
